An enzyme

Reaction
* geranyl diphosphate = (+)-alpha-pinene + diphosphate

Reactions in KEGG
* Geranyl diphosphate <=> (+)-alpha-Pinene + Diphosphate (R09974)

Substrates
* geranyl diphosphate

Products
* (+)-alpha-pinene; diphosphate

This enzyme is (+)-alpha-pinene synthase.
EC 4.2.3.121
Class: Lyases > Carbon-oxygen lyases > Acting on phosphates
Systematic name: geranyl-diphosphate diphosphate-lyase [cyclizing, (+)-alpha-pinene-forming]
Also called: (+)-alpha-pinene cyclase; cyclase I

Comment
* Cyclase I of Salvia officinalis (sage) gives about equal parts (+)-alpha-pinene and (+)-camphene, whereas cyclase III gives about equal parts of (+)-alpha-pinene and (+)-beta-pinene. (3R)-Linalyl diphosphate can also be used by the enzyme in preference to (3S)-linalyl diphosphate. The 4-pro-R-hydrogen of geranyl diphosphate is lost. Requires Mg2+ (preferred to Mn2+) [1-4]. With synthase II of Pinus taeda (loblolly pine) (+)-alpha-pinene was the only product [5,6]. Requires Mn2+ (preferred to Mg2+). See also EC 4.2.3.122, (+)-beta-pinene synthase, and EC 4.2.3.116, (+)-camphene synthase.

Orthologs
* (+)-alpha-pinene synthase (PT30, K21981)

History
* EC 4.2.3.121 created 2012

References
* Gambliel H and Croteau R. Pinene cyclases I and II. Two enzymes from sage (Salvia officinalis) which catalyze stereospecific cyclizations of geranyl pyrophosphate to monoterpene olefins of opposite configuration. J Biol Chem 259:740-8 (1984) PMID:6693393
* Croteau R et al. Biosynthesis of monoterpenes. Enantioselectivity in the enzymatic cyclization of  (+)- and (-)-linalyl pyrophosphate to (+)- and (-)-pinene and (+)- and (-)-camphene. J Biol Chem 263:10063-71 (1988) PMID:3392006
* Wagschal KC et al. Monoterpene biosynthesis: isotope effects associated with bicyclic olefin formation catalyzed by pinene synthases from sage (Salvia officinalis). Arch Biochem Biophys 308:477-87 (1994) PMID:8109978
* Pyun HJ et al. Stereochemistry of the proton elimination in the formation of (+)- and (-)-alpha-pinene by monoterpene cyclases from sage (Salvia officinalis). Arch Biochem Biophys 308:488-96 (1994) PMID:8109979
* Phillips MA et al. Monoterpene synthases of loblolly pine (Pinus taeda) produce pinene isomers and enantiomers. Arch Biochem Biophys 372:197-204 (1999) PMID:10562434
* Phillips MA et al. cDNA isolation, functional expression, and characterization of (+)-alpha-pinene synthase and (-)-alpha-pinene synthase from loblolly pine (Pinus taeda): stereocontrol in pinene biosynthesis. Arch Biochem Biophys 411:267-76 (2003) PMID:12623076
